MNXR132966: long-chain-acyl-CoA dehydrogenase

Reaction: Reduced acceptor (MNXM1102420) + (2E,4Z,7Z,10Z,13Z)-Hexadecapentaenoyl-CoA (MNXM165270) = all-cis-4,7,10,13-Hexadecatetraenoyl-CoA (MNXM166926) + Acceptor (MNXM8975)
Not balanced or not checked.
EC numbers: 1.3.8.8 (long-chain-acyl-CoA dehydrogenase)

The same reaction in each source database:
- SABIO-RK 6813: Acceptor + all-cis-4,7,10,13-Hexadecatetraenoyl-CoA = Reduced acceptor + (2E,4Z,7Z,10Z,13Z)-Hexadecapentaenoyl-CoA
